Human-GEM: Pool reactions (part 1 of 2)
Organism: Homo sapiens
48 reactions and 11 genes.

- 1-acylglycerol-VLDL pool + H2O → fatty acid-VLDL pool + glycerol in the cytosol. 1-acylglycerol acylhydrolase (EC 3.1.1.23), encoded by MGLL or ABHD12 or ABHD6.
- 0.5 fatty acid-chylomicron pool + 0.5 fatty acid-VLDL pool → fatty acid-uptake pool in the extracellular. fatty acid-uptake pool formation, no gene assigned.
- fatty acid-uptake pool → 0.0001 (10Z)-heptadecenoic acid + 0.0001 (11Z,14Z)-eicosadienoic acid + 0.0001 (11Z,14Z,17Z)-eicosatrienoic acid + 0.0001 (13Z)-eicosenoic acid + 0.0001 (13Z)-octadecenoic acid + 0.0001 (13Z,16Z)-docosadienoic acid + 0.0001 (4Z,7Z,10Z,13Z,16Z)-DPA + 0.0001 (6Z,9Z)-octadecadienoic acid + 0.0001 (6Z,9Z,12Z,15Z,18Z)-TPA + 0.0001 (6Z,9Z,12Z,15Z,18Z,21Z)-THA + 0.0001 (7Z)-octadecenoic acid + 0.0001 (7Z)-tetradecenoic acid + 0.0001 (9E)-tetradecenoic acid + 0.0001 (9Z,12Z,15Z,18Z)-TTA + 0.0001 (9Z,12Z,15Z,18Z,21Z)-TPA + 0.0001 10,13,16,19-docosatetraenoic acid + 0.0001 (10Z,13Z,16Z)-docosatrienoic acid + 0.0001 12,15,18,21-tetracosatetraenoic acid + 0.0001 13,16,19-docosatrienoic acid + 0.0001 7-palmitoleic acid + 0.0001 8,11-eicosadienoic acid + 0.0001 9-eicosenoic acid + 0.0001 9-heptadecylenic acid + 0.0001 adrenic acid + 0.0082 arachidonate + 0.0001 behenic acid + 0.0001 cerotic acid + 0.0001 cis-cetoleic acid + 0.0001 cis-erucic acid + 0.0001 cis-gondoic acid + 0.0001 cis-vaccenic acid + 0.0041 DHA + 0.002 dihomo-gamma-linolenate + 0.0001 DPA + 0.0001 eicosanoate + 0.0001 elaidate + 0.001 EPA + 0.0001 gamma-linolenate + 0.0001 heneicosanoic acid + 0.0001 lauric acid + 0.0001 lignocerate + 0.1535 linoleate + 0.0092 linolenate + 0.0001 margaric acid + 0.0001 mead acid + 0.0338 myristic acid + 0.0001 nervonic acid + 0.0001 nonadecylic acid + 0.3837 oleate + 0.0001 omega-3-arachidonic acid + 0.3015 palmitate + 0.0522 palmitolate + 0.0001 pentadecylic acid + 0.0001 physeteric acid + 0.046 stearate + 0.0001 stearidonic acid + 0.0001 tricosanoic acid + 0.0001 tridecylic acid + 0.0001 ximenic acid in the extracellular. fatty acid-uptake pool split into fatty acids, no gene assigned.
- HDL → 20 cholesterol + 160 cholesterol-ester pool + HDL remnant in the extracellular. lipoprotein lipase (HDL) (EC 3.1.1.34), encoded by LPL.
- LDL → 680 cholesterol + 1515 cholesterol-ester pool + LDL remnant in the extracellular. lipoprotein lipase (LDL) (EC 3.1.1.34), encoded by LPL.
- 2 bile-PC pool + PC-LD pool + PE-LD pool → phospholipids extracellular pool in the extracellular. phospholipids extracellular pool formation, no gene assigned.
- fatty acid-LD-TG1 pool (liver tissue) → 0.0001 (10Z)-heptadecenoic acid + 0.0001 (11Z,14Z)-eicosadienoic acid + 0.0001 (11Z,14Z,17Z)-eicosatrienoic acid + 0.0001 (13Z)-eicosenoic acid + 0.0001 (13Z)-octadecenoic acid + 0.0001 (13Z,16Z)-docosadienoic acid + 0.0001 (4Z,7Z,10Z,13Z,16Z)-DPA + 0.0001 (6Z,9Z)-octadecadienoic acid + 0.0001 (6Z,9Z,12Z,15Z,18Z)-TPA + 0.0001 (6Z,9Z,12Z,15Z,18Z,21Z)-THA + 0.0001 (7Z)-octadecenoic acid + 0.0001 (7Z)-tetradecenoic acid + 0.0001 (9E)-tetradecenoic acid + 0.0001 (9Z,12Z,15Z,18Z)-TTA + 0.0001 (9Z,12Z,15Z,18Z,21Z)-TPA + 0.0001 10,13,16,19-docosatetraenoic acid + 0.0001 (10Z,13Z,16Z)-docosatrienoic acid + 0.0001 12,15,18,21-tetracosatetraenoic acid + 0.0001 13,16,19-docosatrienoic acid + 0.0001 7-palmitoleic acid + 0.0001 8,11-eicosadienoic acid + 0.0001 9-eicosenoic acid + 0.0001 9-heptadecylenic acid + 0.0001 adrenic acid + 0.0024 arachidonate + 0.0001 behenic acid + 0.0001 cerotic acid + 0.0001 cis-cetoleic acid + 0.0001 cis-erucic acid + 0.0001 cis-gondoic acid + 0.0208 cis-vaccenic acid + 0.0005 DHA + 0.0013 dihomo-gamma-linolenate + 0.0017 DPA + 0.0001 eicosanoate + 0.0001 elaidate + 0.0013 EPA + 0.0048 gamma-linolenate + 0.0001 heneicosanoic acid + 0.0001 lauric acid + 0.0001 lignocerate + 0.0741 linoleate + 0.0037 linolenate + 0.0001 margaric acid + 0.0001 mead acid + 0.0096 myristic acid + 0.0001 nervonic acid + 0.0001 nonadecylic acid + 0.122 oleate + 0.0001 omega-3-arachidonic acid + 0.64 palmitate + 0.0286 palmitolate + 0.0001 pentadecylic acid + 0.0001 physeteric acid + 0.082 stearate + 0.0028 stearidonic acid + 0.0001 tricosanoic acid + 0.0001 tridecylic acid + 0.0001 ximenic acid in the cytosol. fatty acid-LD-TG1 pool (liver tissue) split into fatty acids, no gene assigned. PMID 16137923.
- fatty acid-LD-PC pool (liver tissue) ⇌ 0.0005 (10Z)-heptadecenoic acid + 0.0005 (11Z,14Z)-eicosadienoic acid + 0.0005 (11Z,14Z,17Z)-eicosatrienoic acid + 0.0005 (13Z)-eicosenoic acid + 0.0005 (13Z)-octadecenoic acid + 0.0005 (13Z,16Z)-docosadienoic acid + 0.0039 (4Z,7Z,10Z,13Z,16Z)-DPA + 0.0005 (6Z,9Z)-octadecadienoic acid + 0.0005 (6Z,9Z,12Z,15Z,18Z)-TPA + 0.0005 (6Z,9Z,12Z,15Z,18Z,21Z)-THA + 0.0005 (7Z)-octadecenoic acid + 0.0005 (7Z)-tetradecenoic acid + 0.0005 (9E)-tetradecenoic acid + 0.0005 (9Z,12Z,15Z,18Z)-TTA + 0.0005 (9Z,12Z,15Z,18Z,21Z)-TPA + 0.0005 10,13,16,19-docosatetraenoic acid + 0.0005 (10Z,13Z,16Z)-docosatrienoic acid + 0.0005 12,15,18,21-tetracosatetraenoic acid + 0.0005 13,16,19-docosatrienoic acid + 0.0005 7-palmitoleic acid + 0.0005 8,11-eicosadienoic acid + 0.0005 9-eicosenoic acid + 0.0005 9-heptadecylenic acid + 0.0011 adrenic acid + 0.0709 arachidonate + 0.0005 behenic acid + 0.0005 cerotic acid + 0.0005 cis-cetoleic acid + 0.0005 cis-erucic acid + 0.0005 cis-gondoic acid + 0.0271 cis-vaccenic acid + 0.0252 DHA + 0.0228 dihomo-gamma-linolenate + 0.0056 DPA + 0.0005 eicosanoate + 0.0005 elaidate + 0.0109 EPA + 0.0036 gamma-linolenate + 0.0005 heneicosanoic acid + 0.0005 lauric acid + 0.0005 lignocerate + 0.2479 linoleate + 0.0047 linolenate + 0.0005 margaric acid + 0.0005 mead acid + 0.0054 myristic acid + 0.0005 nervonic acid + 0.0005 nonadecylic acid + 0.1143 oleate + 0.0178 omega-3-arachidonic acid + 0.2781 palmitate + 0.0105 palmitolate + 0.0005 pentadecylic acid + 0.0005 physeteric acid + 0.1271 stearate + 0.0026 stearidonic acid + 0.0005 tricosanoic acid + 0.0005 tridecylic acid + 0.0005 ximenic acid in the cytosol. fatty acid-LD-PC pool (liver tissue) split into fatty acids, no gene assigned. PMID 16137923.
- fatty acid-LD-SM pool (liver tissue) ⇌ 0.002 (10Z)-heptadecenoic acid + 0.002 (11Z,14Z)-eicosadienoic acid + 0.002 (11Z,14Z,17Z)-eicosatrienoic acid + 0.002 (13Z)-eicosenoic acid + 0.002 (13Z)-octadecenoic acid + 0.002 (13Z,16Z)-docosadienoic acid + 0.002 (4Z,7Z,10Z,13Z,16Z)-DPA + 0.002 (6Z,9Z)-octadecadienoic acid + 0.002 (6Z,9Z,12Z,15Z,18Z)-TPA + 0.002 (6Z,9Z,12Z,15Z,18Z,21Z)-THA + 0.002 (7Z)-octadecenoic acid + 0.002 (7Z)-tetradecenoic acid + 0.002 (9E)-tetradecenoic acid + 0.002 (9Z,12Z,15Z,18Z)-TTA + 0.002 (9Z,12Z,15Z,18Z,21Z)-TPA + 0.002 10,13,16,19-docosatetraenoic acid + 0.002 (10Z,13Z,16Z)-docosatrienoic acid + 0.002 12,15,18,21-tetracosatetraenoic acid + 0.002 13,16,19-docosatrienoic acid + 0.002 7-palmitoleic acid + 0.002 8,11-eicosadienoic acid + 0.002 9-eicosenoic acid + 0.002 9-heptadecylenic acid + 0.002 adrenic acid + 0.0136 arachidonate + 0.002 behenic acid + 0.002 cerotic acid + 0.002 cis-cetoleic acid + 0.002 cis-erucic acid + 0.002 cis-gondoic acid + 0.0453 cis-vaccenic acid + 0.003 DHA + 0.002 dihomo-gamma-linolenate + 0.002 DPA + 0.002 eicosanoate + 0.002 elaidate + 0.0068 EPA + 0.002 gamma-linolenate + 0.002 heneicosanoic acid + 0.002 lauric acid + 0.002 lignocerate + 0.025 linoleate + 0.0075 linolenate + 0.002 margaric acid + 0.002 mead acid + 0.011 myristic acid + 0.002 nervonic acid + 0.002 nonadecylic acid + 0.061 oleate + 0.002 omega-3-arachidonic acid + 0.557 palmitate + 0.0358 palmitolate + 0.002 pentadecylic acid + 0.002 physeteric acid + 0.138 stearate + 0.002 stearidonic acid + 0.002 tricosanoic acid + 0.002 tridecylic acid + 0.002 ximenic acid in the cytosol. fatty acid-LD-SM pool (liver tissue) split into fatty acids, no gene assigned. PMID 16137923.
- fatty acid pool ⇌ 0.0004 (10Z)-heptadecenoic acid + 0.0004 (11Z,14Z)-eicosadienoic acid + 0.0004 (11Z,14Z,17Z)-eicosatrienoic acid + 0.0004 (13Z)-eicosenoic acid + 0.0004 (13Z)-octadecenoic acid + 0.0004 (13Z,16Z)-docosadienoic acid + 0.0038 (4Z,7Z,10Z,13Z,16Z)-DPA + 0.0004 (6Z,9Z)-octadecadienoic acid + 0.0004 (6Z,9Z,12Z,15Z,18Z)-TPA + 0.0004 (6Z,9Z,12Z,15Z,18Z,21Z)-THA + 0.0004 (7Z)-octadecenoic acid + 0.0004 (7Z)-tetradecenoic acid + 0.0004 (9E)-tetradecenoic acid + 0.0004 (9Z,12Z,15Z,18Z)-TTA + 0.0004 (9Z,12Z,15Z,18Z,21Z)-TPA + 0.0004 10,13,16,19-docosatetraenoic acid + 0.0004 (10Z,13Z,16Z)-docosatrienoic acid + 0.0004 12,15,18,21-tetracosatetraenoic acid + 0.0004 13,16,19-docosatrienoic acid + 0.0004 7-palmitoleic acid + 0.0004 8,11-eicosadienoic acid + 0.0004 9-eicosenoic acid + 0.0004 9-heptadecylenic acid + 0.0014 adrenic acid + 0.1083 arachidonate + 0.0004 behenic acid + 0.0004 cerotic acid + 0.0004 cis-cetoleic acid + 0.0004 cis-erucic acid + 0.0004 cis-gondoic acid + 0.025 cis-vaccenic acid + 0.0278 DHA + 0.0215 dihomo-gamma-linolenate + 0.0059 DPA + 0.0004 eicosanoate + 0.0004 elaidate + 0.0116 EPA + 0.0029 gamma-linolenate + 0.0004 heneicosanoic acid + 0.0004 lauric acid + 0.0004 lignocerate + 0.1915 linoleate + 0.0084 linolenate + 0.0004 margaric acid + 0.0004 mead acid + 0.0133 myristic acid + 0.0004 nervonic acid + 0.0004 nonadecylic acid + 0.1545 oleate + 0.0115 omega-3-arachidonic acid + 0.222 palmitate + 0.0219 palmitolate + 0.0004 pentadecylic acid + 0.0004 physeteric acid + 0.1498 stearate + 0.0025 stearidonic acid + 0.0004 tricosanoic acid + 0.0004 tridecylic acid + 0.0004 ximenic acid in the cytosol. Fatty acid pool formation and breakdown, no gene assigned.
- fatty acid-LD-TG2 pool (liver tissue) → 0.0001 (10Z)-heptadecenoic acid + 0.0001 (11Z,14Z)-eicosadienoic acid + 0.0001 (11Z,14Z,17Z)-eicosatrienoic acid + 0.0001 (13Z)-eicosenoic acid + 0.0001 (13Z)-octadecenoic acid + 0.0001 (13Z,16Z)-docosadienoic acid + 0.0016 (4Z,7Z,10Z,13Z,16Z)-DPA + 0.0001 (6Z,9Z)-octadecadienoic acid + 0.0001 (6Z,9Z,12Z,15Z,18Z)-TPA + 0.0001 (6Z,9Z,12Z,15Z,18Z,21Z)-THA + 0.0001 (7Z)-octadecenoic acid + 0.0001 (7Z)-tetradecenoic acid + 0.0001 (9E)-tetradecenoic acid + 0.0001 (9Z,12Z,15Z,18Z)-TTA + 0.0001 (9Z,12Z,15Z,18Z,21Z)-TPA + 0.0001 10,13,16,19-docosatetraenoic acid + 0.0001 (10Z,13Z,16Z)-docosatrienoic acid + 0.0001 12,15,18,21-tetracosatetraenoic acid + 0.0001 13,16,19-docosatrienoic acid + 0.0001 7-palmitoleic acid + 0.0001 8,11-eicosadienoic acid + 0.0001 9-eicosenoic acid + 0.0001 9-heptadecylenic acid + 0.0032 adrenic acid + 0.0521 arachidonate + 0.0001 behenic acid + 0.0001 cerotic acid + 0.0001 cis-cetoleic acid + 0.0001 cis-erucic acid + 0.0001 cis-gondoic acid + 0.0217 cis-vaccenic acid + 0.0081 DHA + 0.0023 dihomo-gamma-linolenate + 0.0018 DPA + 0.0001 eicosanoate + 0.0001 elaidate + 0.0003 EPA + 0.003 gamma-linolenate + 0.0001 heneicosanoic acid + 0.0001 lauric acid + 0.0001 lignocerate + 0.281 linoleate + 0.0119 linolenate + 0.0001 margaric acid + 0.0001 mead acid + 0.0024 myristic acid + 0.0001 nervonic acid + 0.0001 nonadecylic acid + 0.4226 oleate + 0.0001 omega-3-arachidonic acid + 0.12 palmitate + 0.0229 palmitolate + 0.0001 pentadecylic acid + 0.0001 physeteric acid + 0.0384 stearate + 0.0025 stearidonic acid + 0.0001 tricosanoic acid + 0.0001 tridecylic acid + 0.0001 ximenic acid in the cytosol. fatty acid-LD-TG2 pool (liver tissue) split into fatty acids, no gene assigned. PMID 16137923.
- fatty acid-LD-TG3 pool (liver tissue) → 0.0001 (10Z)-heptadecenoic acid + 0.0001 (11Z,14Z)-eicosadienoic acid + 0.0001 (11Z,14Z,17Z)-eicosatrienoic acid + 0.0001 (13Z)-eicosenoic acid + 0.0001 (13Z)-octadecenoic acid + 0.0001 (13Z,16Z)-docosadienoic acid + 0.0011 (4Z,7Z,10Z,13Z,16Z)-DPA + 0.0001 (6Z,9Z)-octadecadienoic acid + 0.0001 (6Z,9Z,12Z,15Z,18Z)-TPA + 0.0001 (6Z,9Z,12Z,15Z,18Z,21Z)-THA + 0.0001 (7Z)-octadecenoic acid + 0.0001 (7Z)-tetradecenoic acid + 0.0001 (9E)-tetradecenoic acid + 0.0001 (9Z,12Z,15Z,18Z)-TTA + 0.0001 (9Z,12Z,15Z,18Z,21Z)-TPA + 0.0001 10,13,16,19-docosatetraenoic acid + 0.0001 (10Z,13Z,16Z)-docosatrienoic acid + 0.0001 12,15,18,21-tetracosatetraenoic acid + 0.0001 13,16,19-docosatrienoic acid + 0.0001 7-palmitoleic acid + 0.0001 8,11-eicosadienoic acid + 0.0001 9-eicosenoic acid + 0.0001 9-heptadecylenic acid + 0.0022 adrenic acid + 0.0264 arachidonate + 0.0001 behenic acid + 0.0001 cerotic acid + 0.0001 cis-cetoleic acid + 0.0001 cis-erucic acid + 0.0001 cis-gondoic acid + 0.0194 cis-vaccenic acid + 0.0221 DHA + 0.0141 dihomo-gamma-linolenate + 0.0038 DPA + 0.0001 eicosanoate + 0.0001 elaidate + 0.0035 EPA + 0.0081 gamma-linolenate + 0.0001 heneicosanoic acid + 0.0001 lauric acid + 0.0001 lignocerate + 0.278 linoleate + 0.0023 linolenate + 0.0001 margaric acid + 0.0001 mead acid + 0.003 myristic acid + 0.0001 nervonic acid + 0.0001 nonadecylic acid + 0.4519 oleate + 0.0001 omega-3-arachidonic acid + 0.0849 palmitate + 0.014 palmitolate + 0.0001 pentadecylic acid + 0.0001 physeteric acid + 0.0584 stearate + 0.0026 stearidonic acid + 0.0001 tricosanoic acid + 0.0001 tridecylic acid + 0.0001 ximenic acid in the cytosol. fatty acid-LD-TG3 pool (liver tissue) split into fatty acids, no gene assigned. PMID 16137923.
- fatty acid-LD-PE pool (liver tissue) → 0.0005 (10Z)-heptadecenoic acid + 0.0005 (11Z,14Z)-eicosadienoic acid + 0.0005 (11Z,14Z,17Z)-eicosatrienoic acid + 0.0005 (13Z)-eicosenoic acid + 0.0005 (13Z)-octadecenoic acid + 0.0005 (13Z,16Z)-docosadienoic acid + 0.0052 (4Z,7Z,10Z,13Z,16Z)-DPA + 0.0005 (6Z,9Z)-octadecadienoic acid + 0.0005 (6Z,9Z,12Z,15Z,18Z)-TPA + 0.0005 (6Z,9Z,12Z,15Z,18Z,21Z)-THA + 0.0005 (7Z)-octadecenoic acid + 0.0005 (7Z)-tetradecenoic acid + 0.0005 (9E)-tetradecenoic acid + 0.0005 (9Z,12Z,15Z,18Z)-TTA + 0.0005 (9Z,12Z,15Z,18Z,21Z)-TPA + 0.0005 10,13,16,19-docosatetraenoic acid + 0.0005 (10Z,13Z,16Z)-docosatrienoic acid + 0.0005 12,15,18,21-tetracosatetraenoic acid + 0.0005 13,16,19-docosatrienoic acid + 0.0005 7-palmitoleic acid + 0.0005 8,11-eicosadienoic acid + 0.0005 9-eicosenoic acid + 0.0005 9-heptadecylenic acid + 0.0007 adrenic acid + 0.2125 arachidonate + 0.0005 behenic acid + 0.0005 cerotic acid + 0.0005 cis-cetoleic acid + 0.0005 cis-erucic acid + 0.0005 cis-gondoic acid + 0.0285 cis-vaccenic acid + 0.0459 DHA + 0.0411 dihomo-gamma-linolenate + 0.0067 DPA + 0.0005 eicosanoate + 0.0005 elaidate + 0.0221 EPA + 0.0011 gamma-linolenate + 0.0005 heneicosanoic acid + 0.0005 lauric acid + 0.0005 lignocerate + 0.1312 linoleate + 0.0166 linolenate + 0.0005 margaric acid + 0.0005 mead acid + 0.0319 myristic acid + 0.0005 nervonic acid + 0.0005 nonadecylic acid + 0.0619 oleate + 0.0163 omega-3-arachidonic acid + 0.1243 palmitate + 0.0327 palmitolate + 0.0005 pentadecylic acid + 0.0005 physeteric acid + 0.1983 stearate + 0.0025 stearidonic acid + 0.0005 tricosanoic acid + 0.0005 tridecylic acid + 0.0005 ximenic acid in the cytosol. fatty acid-LD-PE pool (liver tissue) split into fatty acids, no gene assigned. PMID 16137923.
- fatty acid-LD-PS pool (liver tissue) → 0.0005 (10Z)-heptadecenoic acid + 0.0005 (11Z,14Z)-eicosadienoic acid + 0.0005 (11Z,14Z,17Z)-eicosatrienoic acid + 0.0005 (13Z)-eicosenoic acid + 0.0005 (13Z)-octadecenoic acid + 0.0005 (13Z,16Z)-docosadienoic acid + 0.0055 (4Z,7Z,10Z,13Z,16Z)-DPA + 0.0005 (6Z,9Z)-octadecadienoic acid + 0.0005 (6Z,9Z,12Z,15Z,18Z)-TPA + 0.0005 (6Z,9Z,12Z,15Z,18Z,21Z)-THA + 0.0005 (7Z)-octadecenoic acid + 0.0005 (7Z)-tetradecenoic acid + 0.0005 (9E)-tetradecenoic acid + 0.0005 (9Z,12Z,15Z,18Z)-TTA + 0.0005 (9Z,12Z,15Z,18Z,21Z)-TPA + 0.0005 10,13,16,19-docosatetraenoic acid + 0.0005 (10Z,13Z,16Z)-docosatrienoic acid + 0.0005 12,15,18,21-tetracosatetraenoic acid + 0.0005 13,16,19-docosatrienoic acid + 0.0005 7-palmitoleic acid + 0.0005 8,11-eicosadienoic acid + 0.0005 9-eicosenoic acid + 0.0005 9-heptadecylenic acid + 0.0043 adrenic acid + 0.2005 arachidonate + 0.0005 behenic acid + 0.0005 cerotic acid + 0.0005 cis-cetoleic acid + 0.0005 cis-erucic acid + 0.0005 cis-gondoic acid + 0.0131 cis-vaccenic acid + 0.0931 DHA + 0.0089 dihomo-gamma-linolenate + 0.0329 DPA + 0.0005 eicosanoate + 0.0005 elaidate + 0.0286 EPA + 0.0011 gamma-linolenate + 0.0005 heneicosanoic acid + 0.0005 lauric acid + 0.0005 lignocerate + 0.0177 linoleate + 0.0035 linolenate + 0.0005 margaric acid + 0.0005 mead acid + 0.0055 myristic acid + 0.0005 nervonic acid + 0.0005 nonadecylic acid + 0.0323 oleate + 0.0174 omega-3-arachidonic acid + 0.0337 palmitate + 0.0058 palmitolate + 0.0005 pentadecylic acid + 0.0005 physeteric acid + 0.4731 stearate + 0.0025 stearidonic acid + 0.0005 tricosanoic acid + 0.0005 tridecylic acid + 0.0005 ximenic acid in the cytosol. fatty acid-LD-PS pool (liver tissue) split into fatty acids, no gene assigned. PMID 16137923.
- fatty acid-LD-PI pool (liver tissue) → 0.0005 (10Z)-heptadecenoic acid + 0.0005 (11Z,14Z)-eicosadienoic acid + 0.0005 (11Z,14Z,17Z)-eicosatrienoic acid + 0.0005 (13Z)-eicosenoic acid + 0.0005 (13Z)-octadecenoic acid + 0.0005 (13Z,16Z)-docosadienoic acid + 0.0124 (4Z,7Z,10Z,13Z,16Z)-DPA + 0.0005 (6Z,9Z)-octadecadienoic acid + 0.0005 (6Z,9Z,12Z,15Z,18Z)-TPA + 0.0005 (6Z,9Z,12Z,15Z,18Z,21Z)-THA + 0.0005 (7Z)-octadecenoic acid + 0.0005 (7Z)-tetradecenoic acid + 0.0005 (9E)-tetradecenoic acid + 0.0005 (9Z,12Z,15Z,18Z)-TTA + 0.0005 (9Z,12Z,15Z,18Z,21Z)-TPA + 0.0005 10,13,16,19-docosatetraenoic acid + 0.0005 (10Z,13Z,16Z)-docosatrienoic acid + 0.0005 12,15,18,21-tetracosatetraenoic acid + 0.0005 13,16,19-docosatrienoic acid + 0.0005 7-palmitoleic acid + 0.0005 8,11-eicosadienoic acid + 0.0005 9-eicosenoic acid + 0.0005 9-heptadecylenic acid + 0.0031 adrenic acid + 0.2118 arachidonate + 0.0005 behenic acid + 0.0005 cerotic acid + 0.0005 cis-cetoleic acid + 0.0005 cis-erucic acid + 0.0005 cis-gondoic acid + 0.0266 cis-vaccenic acid + 0.0269 DHA + 0.0228 dihomo-gamma-linolenate + 0.0101 DPA + 0.0005 eicosanoate + 0.0005 elaidate + 0.0043 EPA + 0.0012 gamma-linolenate + 0.0005 heneicosanoic acid + 0.0005 lauric acid + 0.0005 lignocerate + 0.0678 linoleate + 0.0019 linolenate + 0.0005 margaric acid + 0.0005 mead acid + 0.0056 myristic acid + 0.0005 nervonic acid + 0.0005 nonadecylic acid + 0.136 oleate + 0.0179 omega-3-arachidonic acid + 0.0678 palmitate + 0.0053 palmitolate + 0.0005 pentadecylic acid + 0.0005 physeteric acid + 0.3553 stearate + 0.0027 stearidonic acid + 0.0005 tricosanoic acid + 0.0005 tridecylic acid + 0.0005 ximenic acid in the cytosol. fatty acid-LD-PI pool (liver tissue) split into fatty acids, no gene assigned. PMID 16137923.
- 4(R)-hydroxy-dodec-(6Z)-enoate + CoA → (2E)-dodecenoyl-CoA + H+ + O2 in the mitochondria. (2E)-dodecenoyl-CoA formation (4(R)-hydroxy-dodec-(6Z)-enoate), no gene assigned.
- 4(S)-hydroxy-dodec-(6Z)-enoate + CoA → (2E)-dodecenoyl-CoA + H+ + O2 in the mitochondria. (2E)-dodecenoyl-CoA formation (4(S)-hydroxy-dodec-(6Z)-enoate), no gene assigned.
- HDL remnant → 2 apoA1 + 30 H+ + 90 PC-LD pool + 25 PE-LD pool + 30 PS-LD pool + 75 SM pool in the lysosome. HDL remnant degradation, no gene assigned.
- 2 apoA1 + 20 cholesterol + 160 cholesterol-ester pool + 30 H+ + 90 PC-LD pool + 25 PE-LD pool + 30 PS-LD pool + 75 SM pool → HDL in the endoplasmic reticulum. HDL formation, no gene assigned.
- LDL remnant → 25 2-lysolecithin pool + apoB100 + 110 CDP-diacylglycerol-LD-PI pool + 220 H+ + 425 PC-LD pool + 30 PE-LD pool + 160 SM pool in the lysosome. LDL remnant degradation, no gene assigned.
- 25 2-lysolecithin pool + apoB100 + 110 CDP-diacylglycerol-LD-PI pool + 680 cholesterol + 1515 cholesterol-ester pool + 220 H+ + 425 PC-LD pool + 30 PE-LD pool + 160 SM pool → LDL in the endoplasmic reticulum. LDL formation, no gene assigned.
- VLDL remnant → 165 2-lysolecithin pool + apoB100 + 7 apoE + 500 cholesterol + 1645 cholesterol-ester pool + H+ + 2165 PC-LD pool + 185 PE-LD pool + PI pool + 755 SM pool in the lysosome. VLDL remnant degradation, no gene assigned.
- cholesterol-ester pool ⇌ 0.0004 cholesterol-ester-10,13,16,19-docosa + 0.0004 cholesterol-ester-10,13,16-docosa + 0.0004 cholesterol-ester-10-hepta + 0.0004 cholesterol-ester-11,14,17-eico + 0.0004 cholesterol-ester-11,14-eicosa + 0.0004 cholesterol-ester-11-docose + 0.0004 cholesterol-ester-11-eico + 0.0004 cholesterol-ester-12,15,18,21-tetracosa + 0.0004 cholesterol-ester-13,16,19-doco + 0.0004 cholesterol-ester-13,16-docosa + 0.0004 cholesterol-ester-13-docose + 0.0004 cholesterol-ester-13-eicose + 0.0004 cholesterol-ester-13-octade + 0.0004 cholesterol-ester-15-tetra + 0.0278 cholesterol-ester-4,7,10,13,16,19-doco + 0.0038 cholesterol-ester-4,7,10,13,16-docosa + 0.0116 cholesteryl (5Z,8Z,11Z,14Z,17Z)-eicosapentaenoate + 0.0004 cholesterol-ester-5,8,11-eico + 0.0004 cholesterol-ester-5-tetra + 0.0004 cholesterol-ester-6,9,12,15,18,21-tetra + 0.0004 cholesterol-ester-6,9,12,15,18-tetraco + 0.0025 cholesterol-ester-6,9,12,15-octa + 0.0004 cholesterol-ester-6,9-octa + 0.0059 cholesterol-ester-7,10,13,16,19-docosa + 0.0014 cholesterol-ester-7,10,13,16-docosa + 0.0004 cholesterol-ester-7-hexa + 0.0004 cholesterol-ester-7-octade + 0.0004 cholesterol-ester-7-tetrade + 0.0115 cholesterol-ester-8,11,14,17-eico + 0.0004 cholesterol-ester-8,11-eico + 0.0004 cholesterol-ester-9,12,15,18,21-tetra + 0.0004 cholesterol-ester-9,12,15,18-tetraco + 0.0004 cholesterol-ester-9-eicose + 0.0004 cholesterol-ester-9-heptade + 0.0004 cholesterol-ester-9-octa + 0.0004 cholesterol-ester-9-tetrade + 0.1083 cholesterol-ester-arach + 0.025 cholesterol-ester-cis-vac + 0.0215 cholesterol-ester-dihomo-gamma + 0.0004 cholesterol-ester-docosa + 0.0004 cholesterol-ester-eico + 0.0029 cholesterol-ester-gamma-lin + 0.0004 cholesterol-ester-heneico + 0.0004 cholesterol-ester-hepta + 0.0004 cholesterol-ester-hexacosa + 0.0004 cholesterol-ester-hexecose + 0.0004 cholesterol-ester-laur + 0.1915 cholesterol-ester-lin + 0.0084 cholesterol-ester-linolen + 0.0133 cholesterol-ester-myrist + 0.0004 cholesterol-ester-nanode + 0.1545 cholesterol-ester-ol + 0.222 cholesterol-ester-palm + 0.0219 cholesterol-ester-palmn + 0.0004 cholesterol-ester-penta + 0.1498 cholesterol-ester-stea + 0.0004 cholesterol-ester-tetraco + 0.0004 cholesterol-ester-trico + 0.0004 cholesterol-ester-tridec in the lysosome. cholesterol-ester pool formation and breakdown, no gene assigned.
- 165 2-lysolecithin pool + apoB100 + 7 apoE + 500 cholesterol + 1645 cholesterol-ester pool + H+ + 2165 PC-LD pool + 185 PE-LD pool + PI pool + 755 SM pool + 10385 TAG-VLDL pool → VLDL in the endoplasmic reticulum. VLDL formation, no gene assigned.
- chylomicron remnant → 2-lysolecithin pool + apoB48 + apoE + 2 cholesterol + 3 cholesterol-ester pool + 2 H+ + PC-LD pool + PE-LD pool + PI pool + PS-LD pool + SM pool + 90 TAG-chylomicron pool in the lysosome. chylomicron remnant degradation, no gene assigned.
- fatty acid-LD-PC pool (liver tissue) → 0.0005 (10Z)-heptadecenoic acid + 0.0005 (11Z,14Z)-eicosadienoic acid + 0.0005 (11Z,14Z,17Z)-eicosatrienoic acid + 0.0005 (13Z)-eicosenoic acid + 0.0005 (13Z)-octadecenoic acid + 0.0005 (13Z,16Z)-docosadienoic acid + 0.0039 (4Z,7Z,10Z,13Z,16Z)-DPA + 0.0005 (6Z,9Z)-octadecadienoic acid + 0.0005 (6Z,9Z,12Z,15Z,18Z)-TPA + 0.0005 (6Z,9Z,12Z,15Z,18Z,21Z)-THA + 0.0005 (7Z)-octadecenoic acid + 0.0005 (7Z)-tetradecenoic acid + 0.0005 (9E)-tetradecenoic acid + 0.0005 (9Z,12Z,15Z,18Z)-TTA + 0.0005 (9Z,12Z,15Z,18Z,21Z)-TPA + 0.0005 10,13,16,19-docosatetraenoic acid + 0.0005 (10Z,13Z,16Z)-docosatrienoic acid + 0.0005 12,15,18,21-tetracosatetraenoic acid + 0.0005 13,16,19-docosatrienoic acid + 0.0005 7-palmitoleic acid + 0.0005 8,11-eicosadienoic acid + 0.0005 9-eicosenoic acid + 0.0005 9-heptadecylenic acid + 0.0011 adrenic acid + 0.0709 arachidonate + 0.0005 behenic acid + 0.0005 cerotic acid + 0.0005 cis-cetoleic acid + 0.0005 cis-erucic acid + 0.0005 cis-gondoic acid + 0.0271 cis-vaccenic acid + 0.0252 DHA + 0.0228 dihomo-gamma-linolenate + 0.0056 DPA + 0.0005 eicosanoate + 0.0005 elaidate + 0.0109 EPA + 0.0036 gamma-linolenate + 0.0005 heneicosanoic acid + 0.0005 lauric acid + 0.0005 lignocerate + 0.2479 linoleate + 0.0047 linolenate + 0.0005 margaric acid + 0.0005 mead acid + 0.0054 myristic acid + 0.0005 nervonic acid + 0.0005 nonadecylic acid + 0.1143 oleate + 0.0178 omega-3-arachidonic acid + 0.2781 palmitate + 0.0105 palmitolate + 0.0005 pentadecylic acid + 0.0005 physeteric acid + 0.1271 stearate + 0.0026 stearidonic acid + 0.0005 tricosanoic acid + 0.0005 tridecylic acid + 0.0005 ximenic acid in the endoplasmic reticulum. fatty acid-LD-PC pool (liver tissue) split into fatty acids, no gene assigned. PMID 16137923.
- fatty acid pool ⇌ 0.0004 (10Z)-heptadecenoic acid + 0.0004 (11Z,14Z)-eicosadienoic acid + 0.0004 (11Z,14Z,17Z)-eicosatrienoic acid + 0.0004 (13Z)-eicosenoic acid + 0.0004 (13Z)-octadecenoic acid + 0.0004 (13Z,16Z)-docosadienoic acid + 0.0038 (4Z,7Z,10Z,13Z,16Z)-DPA + 0.0004 (6Z,9Z)-octadecadienoic acid + 0.0004 (6Z,9Z,12Z,15Z,18Z)-TPA + 0.0004 (6Z,9Z,12Z,15Z,18Z,21Z)-THA + 0.0004 (7Z)-octadecenoic acid + 0.0004 (7Z)-tetradecenoic acid + 0.0004 (9E)-tetradecenoic acid + 0.0004 (9Z,12Z,15Z,18Z)-TTA + 0.0004 (9Z,12Z,15Z,18Z,21Z)-TPA + 0.0004 10,13,16,19-docosatetraenoic acid + 0.0004 (10Z,13Z,16Z)-docosatrienoic acid + 0.0004 12,15,18,21-tetracosatetraenoic acid + 0.0004 13,16,19-docosatrienoic acid + 0.0004 7-palmitoleic acid + 0.0004 8,11-eicosadienoic acid + 0.0004 9-eicosenoic acid + 0.0004 9-heptadecylenic acid + 0.0014 adrenic acid + 0.1083 arachidonate + 0.0004 behenic acid + 0.0004 cerotic acid + 0.0004 cis-cetoleic acid + 0.0004 cis-erucic acid + 0.0004 cis-gondoic acid + 0.025 cis-vaccenic acid + 0.0278 DHA + 0.0215 dihomo-gamma-linolenate + 0.0059 DPA + 0.0004 eicosanoate + 0.0004 elaidate + 0.0116 EPA + 0.0029 gamma-linolenate + 0.0004 heneicosanoic acid + 0.0004 lauric acid + 0.0004 lignocerate + 0.1915 linoleate + 0.0084 linolenate + 0.0004 margaric acid + 0.0004 mead acid + 0.0133 myristic acid + 0.0004 nervonic acid + 0.0004 nonadecylic acid + 0.1545 oleate + 0.0115 omega-3-arachidonic acid + 0.222 palmitate + 0.0219 palmitolate + 0.0004 pentadecylic acid + 0.0004 physeteric acid + 0.1498 stearate + 0.0025 stearidonic acid + 0.0004 tricosanoic acid + 0.0004 tridecylic acid + 0.0004 ximenic acid in the endoplasmic reticulum. Fatty acid pool formation and breakdown, no gene assigned.
- TAG-extraction → 0.5 TAG-chylomicron pool + 0.5 TAG-VLDL pool in the extracellular. TAG-chylomicron pool formation, no gene assigned.
- 0.19 1,2-diacylglycerol-LD-TAG pool + 0.0014 1-acyl-PE pool + 0.0024 1-radyl-2-acyl-sn-glycero-3-phosphocholine + 0.0006 2-lysolecithin pool + 0.005 cholesterol + 0.34 cholesterol-ester pool + 0.0008 O-1-alk-1-enyl-2-acyl-sn-glycero-3-phosphoethanolamine + 0.0092 PC-LD pool + 0.0034 PE-LD pool + 0.0016 PI pool + 0.0002 PS-LD pool + 0.0004 SM pool + 0.44 TAG-LD pool + 0.005 fatty acid pool → lipid droplet in the cytosol. lipid droplet formation, encoded by PLIN3 or FITM1 or PLIN2 or PLIN1 or PLIN4 or BSCL2 or FITM2.
- 1-acylglycerol-3P pool ⇌ 0.0004 1-acylglycerol-3P-10,13,16,19-doco + 0.0004 1-acylglycerol-3P-10,13,16-docosa + 0.0004 1-acylglycerol-3P-10-heptade + 0.0004 1-acylglycerol-3P-11,14,17-eico + 0.0004 1-acylglycerol-3P-11,14-eicosa + 0.0004 1-acylglycerol-3P-11-docose + 0.0004 1-acylglycerol-3P-11-eico + 0.0004 1-acylglycerol-3P-12,15,18,21-tetra + 0.0004 1-acylglycerol-3P-13,16,19-doco + 0.0004 1-acylglycerol-3P-13,16-docosa + 0.0004 1-acylglycerol-3P-13-docose + 0.0004 1-acylglycerol-3P-13-eicose + 0.0004 1-acylglycerol-3P-13-octade + 0.0004 1-acylglycerol-3P-15-tetra + 0.0278 1-acylglycerol-3P-4,7,10,13,16,19-doco + 0.0038 1-acylglycerol-3P-4,7,10,13,16-docosa + 0.0116 1-acylglycerol-3P-5,8,11,14,17-eico + 0.0004 1-acylglycerol-3P-5,8,11-eico + 0.0004 1-acylglycerol-3P-5-tetrade + 0.0004 1-acylglycerol-3P-6,9,12,15,18,21-tetra + 0.0004 1-acylglycerol-3P-6,9,12,15,18-tetraco + 0.0025 1-acylglycerol-3P-6,9,12,15-octa + 0.0004 1-acylglycerol-3P-6,9-octa + 0.0059 1-acylglycerol-3P-7,10,13,16,19-docosa + 0.0014 1-acylglycerol-3P-7,10,13,16-docosa + 0.0004 1-acylglycerol-3P-7-hexade + 0.0004 1-acylglycerol-3P-7-octade + 0.0004 1-acylglycerol-3P-7-tetrade + 0.0115 1-acylglycerol-3P-8,11,14,17-eico + 0.0004 1-acylglycerol-3P-8,11-eico + 0.0004 1-acylglycerol-3P-9,12,15,18,21-tetra + 0.0004 1-acylglycerol-3P-9,12,15,18-tetraco + 0.0004 1-acylglycerol-3P-9-eicose + 0.0004 1-acylglycerol-3P-9-heptade + 0.0004 1-acylglycerol-3P-9-octade + 0.0004 1-acylglycerol-3P-9-tetrade + 0.1083 1-acylglycerol-3P-arach + 0.025 1-acylglycerol-3P-cis-vac + 0.0215 1-acylglycerol-3P-dihomo-gamma + 0.0004 1-acylglycerol-3P-docosa + 0.0004 1-acylglycerol-3P-eico + 0.0029 1-acylglycerol-3P-gamma-lin + 0.0004 1-acylglycerol-3P-heneico + 0.0004 1-acylglycerol-3P-heptade + 0.0004 1-acylglycerol-3P-hexacosa + 0.0004 1-acylglycerol-3P-hexecose + 0.0004 1-acylglycerol-3P-laur + 0.1915 1-acylglycerol-3P-lin + 0.0084 1-acylglycerol-3P-linolen + 0.0133 1-acylglycerol-3P-myrist + 0.0004 1-acylglycerol-3P-nanode + 0.1545 1-acylglycerol-3P-ol + 0.222 1-acylglycerol-3P-palm + 0.0219 1-acylglycerol-3P-palmn + 0.0004 1-acylglycerol-3P-pentade + 0.1498 1-acylglycerol-3P-stea + 0.0004 1-acylglycerol-3P-tetraco + 0.0004 1-acylglycerol-3P-trico + 0.0004 1-acylglycerol-3P-tridec in the cytosol. 1-acylglycerol-3-phosphate pool formation and breakdown, no gene assigned.
- 0.0001 1-acylglycerol-3P-10,13,16,19-doco + 0.0001 1-acylglycerol-3P-10,13,16-docosa + 0.0001 1-acylglycerol-3P-10-heptade + 0.0001 1-acylglycerol-3P-11,14,17-eico + 0.0001 1-acylglycerol-3P-11,14-eicosa + 0.0001 1-acylglycerol-3P-11-docose + 0.0001 1-acylglycerol-3P-11-eico + 0.0001 1-acylglycerol-3P-12,15,18,21-tetra + 0.0001 1-acylglycerol-3P-13,16,19-doco + 0.0001 1-acylglycerol-3P-13,16-docosa + 0.0001 1-acylglycerol-3P-13-docose + 0.0001 1-acylglycerol-3P-13-eicose + 0.0001 1-acylglycerol-3P-13-octade + 0.0001 1-acylglycerol-3P-15-tetra + 0.0005 1-acylglycerol-3P-4,7,10,13,16,19-doco + 0.0001 1-acylglycerol-3P-4,7,10,13,16-docosa + 0.0013 1-acylglycerol-3P-5,8,11,14,17-eico + 0.0001 1-acylglycerol-3P-5,8,11-eico + 0.0001 1-acylglycerol-3P-5-tetrade + 0.0001 1-acylglycerol-3P-6,9,12,15,18,21-tetra + 0.0001 1-acylglycerol-3P-6,9,12,15,18-tetraco + 0.0028 1-acylglycerol-3P-6,9,12,15-octa + 0.0001 1-acylglycerol-3P-6,9-octa + 0.0017 1-acylglycerol-3P-7,10,13,16,19-docosa + 0.0001 1-acylglycerol-3P-7,10,13,16-docosa + 0.0286 1-acylglycerol-3P-7-hexade + 0.0001 1-acylglycerol-3P-7-octade + 0.0001 1-acylglycerol-3P-7-tetrade + 0.0001 1-acylglycerol-3P-8,11,14,17-eico + 0.0001 1-acylglycerol-3P-8,11-eico + 0.0001 1-acylglycerol-3P-9,12,15,18,21-tetra + 0.0001 1-acylglycerol-3P-9,12,15,18-tetraco + 0.0001 1-acylglycerol-3P-9-eicose + 0.0001 1-acylglycerol-3P-9-heptade + 0.0001 1-acylglycerol-3P-9-octade + 0.0001 1-acylglycerol-3P-9-tetrade + 0.0024 1-acylglycerol-3P-arach + 0.0208 1-acylglycerol-3P-cis-vac + 0.0013 1-acylglycerol-3P-dihomo-gamma + 0.0001 1-acylglycerol-3P-docosa + 0.0001 1-acylglycerol-3P-eico + 0.0048 1-acylglycerol-3P-gamma-lin + 0.0001 1-acylglycerol-3P-heneico + 0.0001 1-acylglycerol-3P-heptade + 0.0001 1-acylglycerol-3P-hexacosa + 0.0001 1-acylglycerol-3P-hexecose + 0.0001 1-acylglycerol-3P-laur + 0.0741 1-acylglycerol-3P-lin + 0.0037 1-acylglycerol-3P-linolen + 0.0096 1-acylglycerol-3P-myrist + 0.0001 1-acylglycerol-3P-nanode + 0.122 1-acylglycerol-3P-ol + 0.64 1-acylglycerol-3P-palm + 0.0001 1-acylglycerol-3P-palmn + 0.0001 1-acylglycerol-3P-pentade + 0.082 1-acylglycerol-3P-stea + 0.0001 1-acylglycerol-3P-tetraco + 0.0001 1-acylglycerol-3P-trico + 0.0001 1-acylglycerol-3P-tridec → 1-acylglycerol-3P-LD-TG1 pool (liver tissue) in the cytosol. 1-acylglycerol-3P-LD-TG1 pool (liver tissue) formation, no gene assigned. PMID 16137923.
- 0.0005 1-acylglycerol-3P-10,13,16,19-doco + 0.0005 1-acylglycerol-3P-10,13,16-docosa + 0.0005 1-acylglycerol-3P-10-heptade + 0.0005 1-acylglycerol-3P-11,14,17-eico + 0.0005 1-acylglycerol-3P-11,14-eicosa + 0.0005 1-acylglycerol-3P-11-docose + 0.0005 1-acylglycerol-3P-11-eico + 0.0005 1-acylglycerol-3P-12,15,18,21-tetra + 0.0005 1-acylglycerol-3P-13,16,19-doco + 0.0005 1-acylglycerol-3P-13,16-docosa + 0.0005 1-acylglycerol-3P-13-docose + 0.0005 1-acylglycerol-3P-13-eicose + 0.0005 1-acylglycerol-3P-13-octade + 0.0005 1-acylglycerol-3P-15-tetra + 0.0252 1-acylglycerol-3P-4,7,10,13,16,19-doco + 0.0039 1-acylglycerol-3P-4,7,10,13,16-docosa + 0.0109 1-acylglycerol-3P-5,8,11,14,17-eico + 0.0005 1-acylglycerol-3P-5,8,11-eico + 0.0005 1-acylglycerol-3P-5-tetrade + 0.0005 1-acylglycerol-3P-6,9,12,15,18,21-tetra + 0.0005 1-acylglycerol-3P-6,9,12,15,18-tetraco + 0.0026 1-acylglycerol-3P-6,9,12,15-octa + 0.0005 1-acylglycerol-3P-6,9-octa + 0.0056 1-acylglycerol-3P-7,10,13,16,19-docosa + 0.0011 1-acylglycerol-3P-7,10,13,16-docosa + 0.0105 1-acylglycerol-3P-7-hexade + 0.0005 1-acylglycerol-3P-7-octade + 0.0005 1-acylglycerol-3P-7-tetrade + 0.0178 1-acylglycerol-3P-8,11,14,17-eico + 0.0005 1-acylglycerol-3P-8,11-eico + 0.0005 1-acylglycerol-3P-9,12,15,18,21-tetra + 0.0005 1-acylglycerol-3P-9,12,15,18-tetraco + 0.0005 1-acylglycerol-3P-9-eicose + 0.0005 1-acylglycerol-3P-9-heptade + 0.0005 1-acylglycerol-3P-9-octade + 0.0005 1-acylglycerol-3P-9-tetrade + 0.0709 1-acylglycerol-3P-arach + 0.0271 1-acylglycerol-3P-cis-vac + 0.0228 1-acylglycerol-3P-dihomo-gamma + 0.0005 1-acylglycerol-3P-docosa + 0.0005 1-acylglycerol-3P-eico + 0.0036 1-acylglycerol-3P-gamma-lin + 0.0005 1-acylglycerol-3P-heneico + 0.0005 1-acylglycerol-3P-heptade + 0.0005 1-acylglycerol-3P-hexacosa + 0.0005 1-acylglycerol-3P-hexecose + 0.0005 1-acylglycerol-3P-laur + 0.2479 1-acylglycerol-3P-lin + 0.0047 1-acylglycerol-3P-linolen + 0.0054 1-acylglycerol-3P-myrist + 0.0005 1-acylglycerol-3P-nanode + 0.1143 1-acylglycerol-3P-ol + 0.2781 1-acylglycerol-3P-palm + 0.0005 1-acylglycerol-3P-palmn + 0.0005 1-acylglycerol-3P-pentade + 0.1271 1-acylglycerol-3P-stea + 0.0005 1-acylglycerol-3P-tetraco + 0.0005 1-acylglycerol-3P-trico + 0.0005 1-acylglycerol-3P-tridec → 1-acylglycerol-3P-LD-PC pool (liver tissue) in the cytosol. 1-acylglycerol-3P-LD-PC pool (liver tissue) formation, no gene assigned. PMID 16137924.
- 0.0005 1-acylglycerol-3P-10,13,16,19-doco + 0.0005 1-acylglycerol-3P-10,13,16-docosa + 0.0005 1-acylglycerol-3P-10-heptade + 0.0005 1-acylglycerol-3P-11,14,17-eico + 0.0005 1-acylglycerol-3P-11,14-eicosa + 0.0005 1-acylglycerol-3P-11-docose + 0.0005 1-acylglycerol-3P-11-eico + 0.0005 1-acylglycerol-3P-12,15,18,21-tetra + 0.0005 1-acylglycerol-3P-13,16,19-doco + 0.0005 1-acylglycerol-3P-13,16-docosa + 0.0005 1-acylglycerol-3P-13-docose + 0.0005 1-acylglycerol-3P-13-eicose + 0.0005 1-acylglycerol-3P-13-octade + 0.0005 1-acylglycerol-3P-15-tetra + 0.0459 1-acylglycerol-3P-4,7,10,13,16,19-doco + 0.0052 1-acylglycerol-3P-4,7,10,13,16-docosa + 0.0221 1-acylglycerol-3P-5,8,11,14,17-eico + 0.0005 1-acylglycerol-3P-5,8,11-eico + 0.0005 1-acylglycerol-3P-5-tetrade + 0.0005 1-acylglycerol-3P-6,9,12,15,18,21-tetra + 0.0005 1-acylglycerol-3P-6,9,12,15,18-tetraco + 0.0025 1-acylglycerol-3P-6,9,12,15-octa + 0.0005 1-acylglycerol-3P-6,9-octa + 0.0067 1-acylglycerol-3P-7,10,13,16,19-docosa + 0.0007 1-acylglycerol-3P-7,10,13,16-docosa + 0.0327 1-acylglycerol-3P-7-hexade + 0.0005 1-acylglycerol-3P-7-octade + 0.0005 1-acylglycerol-3P-7-tetrade + 0.0163 1-acylglycerol-3P-8,11,14,17-eico + 0.0005 1-acylglycerol-3P-8,11-eico + 0.0005 1-acylglycerol-3P-9,12,15,18,21-tetra + 0.0005 1-acylglycerol-3P-9,12,15,18-tetraco + 0.0005 1-acylglycerol-3P-9-eicose + 0.0005 1-acylglycerol-3P-9-heptade + 0.0005 1-acylglycerol-3P-9-octade + 0.0005 1-acylglycerol-3P-9-tetrade + 0.2125 1-acylglycerol-3P-arach + 0.0285 1-acylglycerol-3P-cis-vac + 0.0411 1-acylglycerol-3P-dihomo-gamma + 0.0005 1-acylglycerol-3P-docosa + 0.0005 1-acylglycerol-3P-eico + 0.0011 1-acylglycerol-3P-gamma-lin + 0.0005 1-acylglycerol-3P-heneico + 0.0005 1-acylglycerol-3P-heptade + 0.0005 1-acylglycerol-3P-hexacosa + 0.0005 1-acylglycerol-3P-hexecose + 0.0005 1-acylglycerol-3P-laur + 0.1312 1-acylglycerol-3P-lin + 0.0166 1-acylglycerol-3P-linolen + 0.0319 1-acylglycerol-3P-myrist + 0.0005 1-acylglycerol-3P-nanode + 0.0619 1-acylglycerol-3P-ol + 0.1243 1-acylglycerol-3P-palm + 0.0005 1-acylglycerol-3P-palmn + 0.0005 1-acylglycerol-3P-pentade + 0.1983 1-acylglycerol-3P-stea + 0.0005 1-acylglycerol-3P-tetraco + 0.0005 1-acylglycerol-3P-trico + 0.0005 1-acylglycerol-3P-tridec → 1-acylglycerol-3P-LD-PE pool (liver tissue) in the cytosol. 1-acylglycerol-3P-LD-PE pool (liver tissue) formation, no gene assigned. PMID 16137925.